# The Tricarboxylate Transporter (TTT) Family (TC 2.A.80)

Transporter Classification Database family. Class 2: Electrochemical Potential-driven Transporters; subclass 2.A: Porters (uniporters, symporters, antiporters). 8 transport systems.

2.A.80.1.1  The tricarboxylate transporter, TctABC (Somers and Kay 1983; Winnen et al. 2003). The high resolution structure of the receptor, TctC, is known (Sweet et al. 1984).
  Example: TctABC of Salmonella enterica TctA (M, 12 TMS) TctB (M, 4 TMS) TctC (R) [Bacteria (and archaea?)]
  Substrates: tricarboxylic acid trianion
  Proteins: Q9FA44 - TctA - Salmonella enterica; Q9FA45 - TctB aka STM2787 - Salmonella enterica - 4 TMS - Cell membrane / Multi-pass membrane protein; Q9FA46 - TctC aka STM2786 - Salmonella enterica - 1 TMS - Cell membrane / Multi-pass membrane protein
  PMIDs: 9302299, 11083839, 11677609
  Pfam: PF01970, PF03401

2.A.80.1.2  Terephthalate (TPA) aromatic acid uptake transport system, TpiBA/TphC (Hosaka et al. 2013). May transport several aromatic acids including isophthalate, o-phthalate and protocatechuate. Consists of three subunits: TpiB (503 aas and 13 TMSs), TpiA (162 aas and 4-5 TMSs) and TphC (322 aas and 1 TMS. tpiAB comprise an operon while tphC maps elsewhere. o-phthalate and protocatecuate may use other receptors (Hosaka et al. 2013).
  Example: TpiBA/TphC of Comamonas sp. strain E6 TpiB (M, large) (S6BBY9) TpiA (M, small) (S6CBZ0) TphC (R) [Proteobacteria]
  Substrates: terephthalate(2-), isophthalate(2-), (3,4-dihydroxyphenyl)acetate, dibutyl phthalate
  Proteins: S6BBY9 - Large transmembrane protein of the aromatic acids transporter - Comamonas sp. E6 - 13 TMS; S6CBZ0 - Small transmembrane protein of the aromatic acids transporter - Comamonas sp. E6 - 5 TMS; Q5D0X7 - Terephthalate permease - Comamonas testosteroni - 1 TMS

2.A.80.1.3  The putative tricarboxylic acid transporter, TctABC. This organism is claimed to have 66 TCT family members (Ma et al. 2009). The organism utilizes many aromatic and non-aromatic acids that could be substrates of these transporters.
  Example: TctABC of Comamonas testosteroni TctA (M, large) (D0J0R9) TctB (M, small) (D0J2J4) TctC (R) (D0J060) [Proteobacteria]
  Substrates: tricarboxylic acid trianion
  Proteins: D0J0R9 - TctA - Comamonas testosteroni (strain CNB-2) - 13 TMS; D0J2J4 - Putative uncharacterized protein - Comamonas testosteroni (strain CNB-2) - 4 TMS; D0J060 - TctC - Comamonas testosteroni (strain CNB-2) - 1 TMS

2.A.80.1.4  Pmf-dependent citrate uptake porter, TctABC (Brocker et al. 2009).
  Example: TctABC of Corynebacterium glutamicum TctA (M, large; 510 aas) (S5Y5N9) TctB (M, small; 188 aas) (S5XH28) TctC (R) (334 aas) (S5XTE7) [Actinobacteria]
  Substrates: citrate salt
  Proteins: S5Y5N9 - Citrate uptake transporter, membrane subunit - Corynebacterium glutamicum MB001 - 12 TMS; S5XH28 - Citrate uptake transporter, membrane subunit - Corynebacterium glutamicum MB001 - 4 TMS; S5XTE7 - Citrate uptake transporter, substrate binding protein - Corynebacterium glutamicum

2.A.80.1.5  
  Substrates: citrate salt, cis-aconitate(3-), isocitrate(3-)
  Proteins: Q87P65; Q87P66; Q87P67

2.A.80.2.1  TctA homologue; 12 TMSs; DUF112
  Example: TctA homologue of Methanosarcina mazei [Archaea]
  Substrates: tricarboxylic acid trianion
  Protein: Q8PTB8 - Conserved protein - Methanosarcina mazei (strain ATCC BAA-159 / DSM 3647 / Goe1 / Go1 / JCM 11833 / OCM 88) - 11 TMS

2.A.80.2.2  TctA homologue, 12 TMSs; DUF112
  Example: TctA homologue of Archeoglobus fulgidus [Archaea]
  Substrates: tricarboxylic acid trianion
  Protein: AF_RS10260 (O28239) - Putative uncharacterized protein - Archaeoglobus fulgidus (strain ATCC 49558 / VC-16 / DSM 4304 / JCM 9628 / NBRC 100126) - 11 TMS

2.A.80.2.3  
  Protein: ATW86930.1